Wnt and other signaling pathways regulating pluripotency of stem cells
The Coordinated Activities of nAChR and Wnt Signaling Regulate Intestinal Stem Cell Function in Mice. Toshio Takahashi, et al. Int J Mol Sci. 2018 Mar;19(3):738. PMC5877599, F4

Wnt signaling pathway (mmu04310) maps and Signaling pathways regulating pluripotency of stem cells (mmu04550) derived from DAVID analysis. Green boxes and arrows indicate the genes and interactions in the pathway. +p and −p denote phosphorylation and dephosphorylation, respectively. The genes with red stars are those that were upregulated with nicotine treatment and downregulated with mecamylamine. Additionally, the genes with blue stars represent those that were upregulated in response to nicotine and not downregulated with mecamylamine treatment. The sub-pathways related to the canonical and non-canonical Wnt pathways are highlighted with a blue box.

Possible Homo sapiens genes, matched automatically to the figure's text: NANOG, SOX2, LIF, LIFR, STAT3, TEF, NODAL, DUSP9, LEFTY2, SKIL, BMP4, TCF3, CER1, POR, BAMBI, SOST, ROCK2, RHOA, INVS, MSE, HES1, TH, REST, NLK, CAT
